Organism: Mus musculus

Ligands in cell-cell communication lists:
Wnt1 (Proto-oncogene Wnt-1): listed by CellChatDB v2, LIANA mouse consensus; WNT signalling; secreted signaling; KEGG: mmu04310; PMID 23209147
Wnt10a (Protein Wnt-10a): listed by CellChatDB v2, LIANA mouse consensus; WNT signalling; secreted signaling; KEGG: mmu04310; PMID 23209147
Wnt10b (Protein Wnt-10b): listed by CellChatDB v2, LIANA mouse consensus; WNT signalling; secreted signaling; KEGG: mmu04310; PMID 23209147
Wnt16 (Protein Wnt-16): listed by CellChatDB v2, LIANA mouse consensus; WNT signalling; secreted signaling; KEGG: mmu04310; PMID 23209147
Wnt2 (Protein Wnt-2): listed by CellChatDB v2, LIANA mouse consensus; WNT signalling; secreted signaling; KEGG: mmu04310; PMID 23209147
Wnt2b (Protein Wnt-2b): listed by CellChatDB v2, LIANA mouse consensus; WNT signalling; secreted signaling; KEGG: mmu04310; PMID 23209147
Wnt3 (Proto-oncogene Wnt-3): listed by CellChatDB v2, LIANA mouse consensus; WNT signalling; secreted signaling; KEGG: mmu04310; PMID 23209147
Wnt3a (Protein Wnt-3a): listed by CellChatDB v2, LIANA mouse consensus; WNT signalling; secreted signaling; KEGG: mmu04310; PMID 23209147
Wnt4 (Protein Wnt-4): listed by CellChatDB v2, LIANA mouse consensus; WNT signalling; secreted signaling; KEGG: mmu04310; PMID 23209147
Wnt6 (Protein Wnt-6): listed by CellChatDB v2, LIANA mouse consensus; WNT signalling; secreted signaling; KEGG: mmu04310; PMID 23209147
Wnt7a (Protein Wnt-7a): listed by CellChatDB v2, LIANA mouse consensus; WNT signalling; secreted signaling; KEGG: mmu04310; PMID 23209147
Wnt7b (Protein Wnt-7b): listed by CellChatDB v2, LIANA mouse consensus; WNT signalling; secreted signaling; KEGG: mmu04310; PMID 23209147
Wnt8a (Protein Wnt-8a): listed by CellChatDB v2, LIANA mouse consensus; WNT signalling; secreted signaling; KEGG: mmu04310; PMID 23209147
Wnt8b (Protein Wnt-8b): listed by CellChatDB v2, LIANA mouse consensus; WNT signalling; secreted signaling; KEGG: mmu04310; PMID 23209147
Wnt9a (Protein Wnt-9a): listed by CellChatDB v2, LIANA mouse consensus; WNT signalling; secreted signaling; KEGG: mmu04310; PMID 23209147
Wnt9b (Protein Wnt-9b): listed by CellChatDB v2, LIANA mouse consensus; WNT signalling; secreted signaling; KEGG: mmu04310; PMID 23209147
Wnt5b (Protein Wnt-5b): listed by LIANA mouse consensus

Receptor: Fzd6+Lrp6